Interplay between autophagy, apoptosis, and the stimulator of interferon genes (STING) pathway
Crosstalk Between Apoptosis and Autophagy: Environmental Genotoxins, Infection, and Innate Immunity. Michael G Kemp. J Cell Death. 2017;9:1179670716685085. PMC5392045, Figure 2

Interplay between autophagy, apoptosis, and the stimulator of interferon genes (STING) pathway. The canonical cytosolic DNA-cGAS-cGAMP-STING-IRF3 pathway is subject to regulation by autophagic and apoptotic signaling proteins. Beclin-1 directly interacts with cGAS to suppress cGAMP production. ULK1 phosphorylates STING to prevent IRF3 phosphorylation. However, at high DNA damage loads, UV light and related environmental agents activate caspase and calpain apoptotic signaling, which promotes ULK1 degradation and therefore de-represses the STING pathway. cGAS indicates cyclic GMP-AMP synthase; IRF3, interferon regulatory factor 3; TBK1, TANK-binding kinase 1; ULK1, UNC-51–like kinase 1.

Possible Homo sapiens genes, matched automatically to the figure's text: CGAS, TBK1, IRF3
